Text mining of the figure suggests these Homo sapiens genes: CTNNB1, MT-CO2, SRC

Caption: A schematic representation of signaling pathways activated by mechanical stimuli and mechanically-induced NO regulation in osteoblastic cells. Mechanical loads induce signal transduction through the activation of several signaling pathways, resulting in the increased expression of pro-osteogenic factors, thus providing an environment which contributes to osteoblast proliferation and differentiation. NO/cGMP/PKG pathway is widely involved in the regulation of the above signaling pathways, indicating its important role in the mechanical transduction process. GSK3, glycogen synthase kinase 3; IGF, insulin-like growth factor; PI3K, phosphoinositide 3-kinase; Akt, protein kinase B; NOS, nitric oxide synthase; Arg, arginine; NO, nitric oxide; cGMP, cyclic guanosine monophosphate; PKG, protein kinase G; Cx43, connexin 43; COX-2, cyclooxygenase-2; PGE2, prostaglandin E2; ERK, extracellular signal-regulated kinase; cAMP, cyclic adenosine monophosphate; PKA, protein kinase A; HIF-1, hypoxia-inducible factor 1; VEGF, vascular endothelial growth factor.
Paper: Role of nitric oxide in orthodontic tooth movement (Review). Tong Yan, et al. Int J Mol Med. 2021 Sep;48(3):168. PMC8285047, F2
Pathway figure: Nitric oxide in orthodontic tooth movement (Review)
